Curated lipid reactions of one Rattus norvegicus enzyme (SwissLipids):

- (3R)-hydroxyhexanoyl-[ACP] => (2E)-hexenoyl-[ACP] + H2O [RHEA:41829]
- (3R)-hydroxyoctanoyl-[ACP] => H2O + (2E)-octenoyl-[ACP] [RHEA:41845]
- (3R)-hydroxybutanoyl-[ACP] => (2E)-butenoyl-[ACP] + H2O [RHEA:41809]

The entry described above is Fasn (Fatty acid synthase, P12785), Rattus norvegicus.